dichlone
Sus scrofa, Comparative Toxicogenomics Database, MeSH C007332

Effects on cell and tissue processes:
- dichlone results in decreased pyruvate dehydrogenase activity, in Heart (PMID 10561079)
